Organism: Homo sapiens

Complexes listed under this subunit:
[this subunit] x2, V9H1G0 x2 [PDB; PDB:8f8z]
[this subunit] x2 [PDB; PDB:3pu8, PDB:3pus, PDB:3pu3]

Subunit: PHF2